Target: ZNF20
Organism: Homo sapiens
Identifier: P17024
Protein name: Zinc finger protein 20

Regulation collected from pathway and interaction resources:
1. CTCF (Transcriptional repressor CTCF) induces transcription of ZNF20 [DoRothEA-A, JASPAR, ORegAnno, PAZAR, DoRothEA confidence A; PMID 22951020]
2. Binding partners, no direction known: CCDC102B [HuRI, IntAct; PMID 25416956, 32296183]; CCNDBP1 [HuRI, IntAct; PMID 25416956, 32296183]; HAP1 [HPRD, SPIKE; PMID 16169070, 16713569]; KRTAP10-8 [HuRI, IntAct; PMID 25416956, 32296183]; TRAF1 [HuRI, IntAct; PMID 25416956, 32296183]

Intercellular roles and location: intracellular